MNXR116019: leghemoglobin reductase

Reaction: NAD(P) + 2 a ferroleghemoglobin = 2 a ferrileghemoglobin + NAD(P)H
Not balanced or not checked.
Compounds:
- NAD(P) (MNXM137; metacycM:NAD-P-OR-NOP), C21H25N7O14P2*, charge -1, SMILES [*]O[C@@H]1[C@H](O)[C@@H](COP(=O)([O-])OP(=O)([O-])OC[C@H]2O[C@@H]([N+]3=CC=CC(C(N)=O)=C3)[C@H](O)[C@@H]2O)O[C@H]1N1C=NC2=C(N)N=CN=C21
- a ferroleghemoglobin (MNXM1562872; metacycM:Ferroleghemoglobins), C40H37FeN7O5*2, charge -1, SMILES [*]N[C@@H](CC1=CNC=[N+]1[Fe-2]123N4C5=CC6=[N+]1C(=CC1=C(C=C)C(C)=C(C=C7C(C)=C(CCC(=O)[O-])C(=[N+]72)C=C4C(CCC(=O)[O-])=C5C)N13)C(C)=C6C=C)C([*])=O
- a ferrileghemoglobin (MNXM1562871; metacycM:Ferrileghemoglobins), C40H37FeN7O5*2, charge 0, SMILES [*]N[C@@H](CC1=CNC=[N+]1[Fe-]123N4C5=CC6=[N+]1C(=CC1=C(C=C)C(C)=C(C=C7C(C)=C(CCC(=O)[O-])C(=[N+]72)C=C4C(CCC(=O)[O-])=C5C)N13)C(C)=C6C=C)C([*])=O
- NAD(P)H (MNXM162231; metacycM:NADH-P-OR-NOP), C21H26N7O14P2*, charge -2, SMILES [*]O[C@@H]1[C@H](O)[C@@H](COP(=O)([O-])OP(=O)([O-])OC[C@H]2O[C@@H](N3C=CCC(C(N)=O)=C3)[C@H](O)[C@@H]2O)O[C@H]1N1C=NC2=C1N=CN=C2N
EC numbers: 1.6.2.6 (leghemoglobin reductase)

The same reaction in each source database:
- MetaCyc LEGHEMOGLOBIN-REDUCTASE-RXN: 2 a ferrileghemoglobin + NAD(P)H => 2 a ferroleghemoglobin + NAD(P)+ + H+
